Pathway figure: Signaling cascade of insulin-like growth factor 1 (IGF-1) and its potential impacts in metabolism, its interactions with transforming growth factor B3 (TGFB3) and the biological functions of the IGF1, IGFBP2 and TGFß3 genes
Paper: Associations Between IGF1, IGFBP2 and TGFß3 Genes Polymorphisms and Growth Performance of Broiler Chicken Lines. Bozena Hosnedlova, et al. Animals (Basel). 2020 May;10(5):800. PMC7277336, F1
Candidate Homo sapiens genes, from OCR of the figure and alias matching: IGF1, IGF1R, TGFB3, TGFBR1, IRS1, MTOR, FOXO3, GSK3B, BAD

Caption: Signaling cascade of insulin-like growth factor 1 (IGF-1) and its potential impacts in metabolism, its interactions with transforming growth factor β3 (TGF-β3) and the biological functions of the IGF1, IGFBP2 and TGFß3 genes. IGF-1 bioavailability is modulated by IGF binding proteins (IGFBPs) []. IGF-1 action is mediated by its binding to its receptor [], the type 1 insulin-like growth factor receptor (IGF-1R). IGF-1R is a heterotetramer composed of two extracellular α subunits and two transmembrane β subunits, as shown in . α subunits are cysteine-rich regions, whereas β subunits possess a tyrosine kinase domain, which constitutes the signal transduction mechanism []. Tyrosine phosphorylation activates a signaling cascade []. IGF-1 has autocrine, paracrine [,] and endocrine effects []. IGF-1 binds to its receptor (IGF-1R) in the cell membrane, resulting in autophosphorylation and the recruitment of the adaptor proteins–insulin receptor substrate IRS-1, IRS-2, and the proto-oncogene tyrosine-protein kinase (SRC) homology and collagen protein (SHC). The serine/threonine kinase (AKT) is activated by the 3-phosphoinositide-dependent protein kinase-1 (PDK1) and by the mammalian target of rapamycin (mTOR)-containing complex mTOR-C2, leading to the phosphorylation at threonine 308 and serine 473, respectively. Activated AKT regulates downstream signaling molecules such as tuberous sclerosis protein 1/2 (TSC-1/2), which inhibit mTOR-C1 complex and regulate the ribosomal protein S6 kinase 1/2 (S6K-1/2) and eukaryotic translation initiation factor 4E (eIF4E)-binding protein 1 (4EB-P1) phosphorylation, FOXO transcription factors, glycogen synthase kinase-3β (GSK-3β), p27, BCL-2 antagonist of cell death (BAD), and BCL-2. These substances are involved in some cellular processes such as protein synthesis, glucose metabolism and cell survival. SHC activation induces the activation of the RAS/mitogen-activated protein (MAP) kinase pathway, resulting in enhanced cell proliferation []. Activation of IRS induces the activation of intracellular RAF/MEK/ERK/RAS and PI3K signaling pathway. The first mentioned pathway mediates mitosis, and the second one mediates metabolism and cell growth effect through AKT []. After the ligand (IGF-1) binds to its receptor (IGF-1R), PI3K is activated, cell proliferation is promoted by activating the mitogen-activated protein kinase (MAPK) cascade, and apoptosis is blocked by inducing the phosphorylation and the inhibition of proapoptotic proteins such as BAD []. The protein IGFBP-2 encoded by the gene of the same name is able to control the biological actions of IGFs [] and TGFß [] in vivo via the endocrine, autocrine or paracrine pathways. The protein TGFß-3 encoded by the TGFβ3 gene controls the growth, proliferation and differentiation of cells, cell motility and apoptosis. TGFß-3 plays an essential role in the development of skeletal muscles. It also can suppress the formation of tumors []. Adapted from [,,,] based on other works: [,,,,,,,,,,,,,,,,,,,,,,,,,,].
